Organism: Homo sapiens
Source: CORUM
Cell line: placenta
Purification: affinity chromatography technology; molecular sieving
Reference: PMID 8363614

Subunits (2):
- CTSA (cathepsin A): Lysosomal protective protein; 2 copies
- GLB1 (galactosidase beta 1): Beta-galactosidase; 1 copies

Complex: Cathepsin A-beta-galactosidase complex
The GAL-CP complex may play a role in the lysosome being a matrix on which several lysosomal enzymes can associate.
Synonyms: CTSA-GLB1 complex; GAL-CP complex
Functions: lysosome; galactosidase activity; protein-containing complex assembly
